# Beta-amylase Tri a 17 (gene BMY1, UniProt P93594, HMDBP14634); also called 1,4-alpha-D-glucan maltohydrolase

Organism: Triticum aestivum
EC: 3.2.1.2
Domains: Glyco_hydro_14 (PF01373)

## Gene Ontology
Biological process: polysaccharide catabolic process
Molecular function: amylopectin maltohydrolase activity; beta-amylase activity

## References
PMID 30515829